Protein: BRMS1 (BRMS1 transcriptional repressor and anoikis regulator)
Species: Homo sapiens
Database: PhosphoSitePlus regulatory sites
Protein type: Tumor suppressor
UniProt: Q9HCU9

Modified sites with a known effect (2):
- S30 phosphorylation: MNGEEEEsEEERSGS | function: protein degradation; molecular association, regulation; intracellular localization | protein binding: 14-3-3 epsilon (induced) | note: nuclear export to cytoplasm, degradation and metastases | PMID 26980766
- S237 phosphorylation: KKARAAVsPQKRKSD | function: molecular association, regulation | process: carcinogenesis, inhibited; cell motility, inhibited; transcription, inhibited | protein binding: SDS3 (induced); HDAC1 (induced); SIN3A (induced) | PMID 34788285
